zeta-Carotene (cpd29834) in ModelSEED biochemistry

Formed in:
- Phytofluene <=> zeta-Carotene (rxn31261, EC 1.14.99.-)
- Phytofluene + oxidized plastoquinone <=> zeta-Carotene + reduced plastoquinone (rxn34651)
Consumed in:
- zeta-Carotene <=> Neurosporene + H2 (rxn31262, EC 1.14.99.30)
- O2 + zeta-Carotene + reduced plastoquinone <=> 2 H2O + Neurosporene + oxidized plastoquinone (rxn34655)